EC 2.4.2.30: NAD+ ADP-ribosyltransferase (BRENDA) (part 4 of 5)
Reaction: NAD+ + (ADP-D-ribosyl)n-acceptor = nicotinamide + (ADP-D-ribosyl)n+1-acceptor + H+

Koehler, C.; Carlier, L.; Veggi, D.; Balducci, E.; Di Marcello, F.; Ferrer-Navarro, M.; Pizza, M.; Daura, X.; Soriani, M.; Boelens, R.; Bonvin, A.M. Structural and biochemical characterization of NarE, an iron-containing ADP-ribosyltransferase from Neisseria meningitidis (2011), J. Biol. Chem., 286, 14842-14851.
Organisms: Neisseria meningitidis
Substrates and products: NAD+ + (ADP-D-ribosyl)n-acceptor -> nicotinamide + (ADP-D-ribosyl)n+1-acceptor (agmatine as ADPribose acceptor is used)
Metals and ions: Fe2+ (enzyme binds iron through a Fe-S center, which is crucial for the catalytic activity)
Variants: E111D (catalytic activity close to wild-type); E120D (catalytic activity highly decreased); R7K (catalytic activity highly decreased)
Molecular weight: 16000 Da
pH optimum: 7.5 (assay at)
Temperature optimum: 30 °C (assay at)
Cloning: expressed in Escherichia coli
Names used: NarE

Shniffer, A.; Visschedyk, D.D.; Ravulapalli, R.; Suarez, G.; Turgeon, Z.J.; Petrie, A.A.; Chopra, A.K.; Merrill, A.R. Characterization of an actin-targeting ADP-ribosyltransferase from Aeromonas hydrophila (2012), J. Biol. Chem., 287, 37030-37041.
Organisms: Aeromonas hydrophila
Protein: vsdC (Q49TP5)
Substrates and products: NAD+ + (ADP-D-ribosyl)n-actin -> nicotinamide + (ADP-D-ribosyl)n+1-actin (VahC is shown to ADP-ribosylate Arg-177 of actin. VahC activity causes depolymerization of actin filaments, which induces caspase-mediated apoptosis in HeLa Tet-Off cells)
Inhibitors (-): 2-(4-[4-[(2,4-dimethoxyphenyl)amino]quinazolin-2-yl]piperazin-1-yl)ethanol; N-(acridin-9-yl)-4-nitrobenzamide; N-[2-oxo-4-(phenylamino)-3,8a-dihydro-2H-chromen-3-yl]acetamide; suramin; V8 protease
Ki: 0.001 mM for suramin (25°C, pH not specified in the publication); 0.0041 mM for N-(acridin-9-yl)-4-nitrobenzamide (25°C, pH not specified in the publication); 0.0041 mM for N-[2-oxo-4-(phenylamino)-3,8a-dihydro-2H-chromen-3-yl]acetamide (25°C, pH not specified in the publication); 0.0075 mM for 2-(4-[4-[(2,4-dimethoxyphenyl)amino]quinazolin-2-yl]piperazin-1-yl)ethanol (25°C, pH not specified in the publication)
IC50: 0.02 mM for suramin (25°C, pH not specified in the publication); 0.0858 mM for N-(acridin-9-yl)-4-nitrobenzamide (25°C, pH not specified in the publication); 0.086 mM for N-[2-oxo-4-(phenylamino)-3,8a-dihydro-2H-chromen-3-yl]acetamide (25°C, pH not specified in the publication); 0.157 mM for V8 protease (25°C, pH not specified in the publication)
KM: 0.004 mM for NAD+ (mutant N86A, 25°C, pH not specified in the publication); 0.005 mM for NAD+ (mutant E213A, 25°C, pH not specified in the publication); 0.006 mM for NAD+ (wild-type, 25°C, pH not specified in the publication); 0.008 mM for NAD+ (mutant Y77A, 25°C, pH not specified in the publication); 0.011 mM for (ADP-D-ribosyl)n-actin (mutant N86A, 25°C, pH not specified in the publication); 0.012 mM for NAD+ (mutant Y82A, 25°C, pH not specified in the publication); 0.014 mM for NAD+ (mutant E215A, 25°C, pH not specified in the publication); 0.018 mM for NAD+ (mutant S178A, 25°C, pH not specified in the publication); 0.02 mM for (ADP-D-ribosyl)n-actin (mutant E213A, 25°C, pH not specified in the publication); 0.023 mM for (ADP-D-ribosyl)n-actin (mutant E215A, 25°C, pH not specified in the publication); 0.024 mM for (ADP-D-ribosyl)n-actin (wild-type, 25°C, pH not specified in the publication); 0.033 mM for (ADP-D-ribosyl)n-actin (mutant S178A, 25°C, pH not specified in the publication); 0.035 mM for (ADP-D-ribosyl)n-actin (mutant Y82A, 25°C, pH not specified in the publication); 0.037 mM for (ADP-D-ribosyl)n-actin (mutant Y77A, 25°C, pH not specified in the publication)
kcat: 0.05 s-1 for NAD+ (mutant E215A, co-substrate: (ADP-D-ribosyl)n-actin, 25°C, pH not specified in the publication); 0.05 s-1 for (ADP-D-ribosyl)n-actin (mutant E215A, co-substrate: NAD+, 25°C, pH not specified in the publication); 0.11 s-1 for NAD+ (mutant E213A, co-substrate: (ADP-D-ribosyl)n-actin, 25°C, pH not specified in the publication); 0.11 s-1 for (ADP-D-ribosyl)n-actin (mutant E213A, co-substrate: NAD+, 25°C, pH not specified in the publication); 0.65 s-1 for NAD+ (mutant Y82A, co-substrate: (ADP-D-ribosyl)n-actin, 25°C, pH not specified in the publication); 0.65 s-1 for (ADP-D-ribosyl)n-actin (mutant Y82A, co-substrate: NAD+, 25°C, pH not specified in the publication); 1.3 s-1 for NAD+ (mutant Y77A, co-substrate: (ADP-D-ribosyl)n-actin, 25°C, pH not specified in the publication); 1.3 s-1 for (ADP-D-ribosyl)n-actin (mutant Y77A, co-substrate: NAD+, 25°C, pH not specified in the publication); 1.38 s-1 for NAD+ (mutant S178, co-substrate: (ADP-D-ribosyl)n-actin, 25°C, pH not specified in the publication); 1.38 s-1 for (ADP-D-ribosyl)n-actin (mutant S178A, co-substrate: NAD+, 25°C, pH not specified in the publication); 9.35 s-1 for NAD+ (mutant N86A, co-substrate: (ADP-D-ribosyl)n-actin, 25°C, pH not specified in the publication); 9.35 s-1 for (ADP-D-ribosyl)n-actin (mutant N86A, co-substrate: NAD+, 25°C, pH not specified in the publication); 22 s-1 for NAD+ (wild-type, co-substrate: (ADP-D-ribosyl)n-actin, 25°C, pH not specified in the publication); 22 s-1 for (ADP-D-ribosyl)n-actin (wild-type, co-substrate: NAD+, 25°C, pH not specified in the publication)
Variants: E213A (kcat highly decreased compared to wild-type, Km similar to wild-type); E215A (kcat highly decreased compared to wild-type, Km (ADP-D-ribosyl)n-actin similar to wild-type, Km (NAD+) increased compared to wild-type); N86A (kcat moderately decreased compared to wild-type, Km decreased compared to wild-type); S178A (kcat decreased compared to wild-type, Km increased compared to wild-type); Y77A (kcat decreased compared to wild-type, Km increased compared to wild-type); Y82A (kcat decreased compared to wild-type, Km increased compared to wild-type)
Names used: mART; mono-ADP-ribosyltransferase; VahC; vsdc

Arena, C.; Mistretta, C.; Di Natale, E.; Mennella, M.R.; De Santo, A.V.; De Maio, A. Characterization and role of poly(ADP-ribosyl)ation in the Mediterranean species Cistus incanus L. under different temperature conditions (2011), Plant Physiol. Biochem., 49, 435-440.
Organisms: Cistus incanus
Inhibitors (-): 3-aminobenzamide (1 mM, remaining activity: 3.9%); ADP-D-ribose (5 mM, remaining activity: 7.3%); AMP (1 mM, remaining activity: 3.6%); KCl (0.05 mM, remaining activity: 6.8%); N-(6-oxo-5,6-dihydrophenanthrolin-2-yl)-(N,N-dimethylamino)acetamide (0.1 mM, remaining activity: 36.2%); nicotinamide (0.05 mM, remaining activity: 27.3%); phenanthridinone (5 mM, remaining activity: 35.1%); Zinc acetate (0.1 mM, remaining activity: 0.5%)
Function: metabolism (the lowest PARP activity, as well as the lowest quantum yield of PSII linear electron transport (FPSII) and photochemical quenching (qP), is found in outdoor during winter plants. In outdoor spring plants the recovery of photochemical activity associated to a poly(ADP-ribose)polymerase activity increase of about 50%, as compared to greenhouse plants, is observed)
Localisation: nucleus
Molecular weight: 80000 Da
pH optimum: 8 (assay at)
Temperature optimum: 25 °C (assay at)
Names used: PARP; poly (ADP-ribose) polymerase

Boamah, E.; Kotova, E.; Garabedian, M.; Jarnik, M.; Tulin, A. Poly(ADP-ribose) polymerase 1 (PARP-1) regulates ribosomal biogenesis in Drosophila nucleoli (2012), PLoS Genet., 8, e1002442.
Organisms: Drosophila melanogaster
Protein: Parp1 (P35875)
Function: malfunction (disruption of PARP1 enzymatic activity causes nucleolar disintegration and aberrant localization of nucleolar-specific proteins. PARP1 mutants have increased accumulation of rRNA intermediates and a decrease in ribosome levels)
Localisation: nucleus
Names used: PARP1

Faraone Mennella, M.R.; Castellano, S.; De Luca, P.; Discenza, A.; Gambacorta, A.; Nicolaus, B.; Farina, B. Comparison of the ADP-ribosylating thermozyme from Sulfolobus solfataricus and the mesophilic poly(ADP-ribose) polymerases (2000), FEMS Microbiol. Lett., 192, 9-14.
Organisms: Saccharolobus solfataricus, Saccharolobus solfataricus MT-4 / DSM 5833
Protein: B3EWG9 (i.e. DSM5833) [Saccharolobus solfataricus]; i.e. DSM5833 [Saccharolobus solfataricus MT-4 / DSM 5833]
Substrates and products: NAD+ + (ADP-D-ribosyl)n-acceptor -> nicotinamide + (ADP-D-ribosyl)n+1-acceptor + H+ [Saccharolobus solfataricus]
Metals and ions: Mg2+ (0.1 mM, 4.1fold activation) [Saccharolobus solfataricus]
Activators (+): Mg2+ (5 mM, 6.3fold activation) [Saccharolobus solfataricus]; Phenanthroline (0.1 mM, 1.1fold activation) [Saccharolobus solfataricus]
Inhibitors (-): 3-aminobenzamide (10 mM, 47% inhibition; 10 mM, 47% inhibition) [Saccharolobus solfataricus]; phenanthroline has no or a slightly activating effect [Saccharolobus solfataricus]; nicotinamide (10 mM, 14% inhibition; 10 mM, 14% inhibition) [Saccharolobus solfataricus]; Zn2+ (0.5 mM, 47% inhibition; 0.5 mM, 50% inhibition) [Saccharolobus solfataricus]
Subunits: monomer (1 * 50000, SDS-PAGE) [Saccharolobus solfataricus]
Molecular weight: 46500 Da (gel filtration) [Saccharolobus solfataricus]; 50000 Da (1 * 50000, SDS-PAGE) [Saccharolobus solfataricus]
pH optimum: 8 (assay at) [Saccharolobus solfataricus]
Temperature optimum: 80 °C (assay at) [Saccharolobus solfataricus]
pI: 7-7.2 [Saccharolobus solfataricus]; 7-7.2 (isoelectric focusing) [Saccharolobus solfataricus]
Names used: ADP-ribosylating thermozyme [Saccharolobus solfataricus]; PARPss [Saccharolobus solfataricus]

Faraone-Mennella, M.R.; Piccialli, G.; De Luca, P.; Castellano, S.; Giordano, A.; Rigano, D.; De Napoli, L.; Farina, B. Interaction of the ADP-ribosylating enzyme from the hyperthermophilic archaeon Sulfolobus solfataricus with DNA and ss-oligo deoxy ribonucleotides (2002), J. Cell. Biochem., 85, 146-157.
Organisms: Saccharolobus solfataricus, Saccharolobus solfataricus MT-4 / DSM 5833
Protein: B3EWG9 [Saccharolobus solfataricus, Saccharolobus solfataricus MT-4 / DSM 5833]
Natural substrates and products: NAD+ + (ADP-D-ribosyl)n-acceptor -> nicotinamide + (ADP-D-ribosyl)n+1-acceptor + H+ (the emzyme protects homologous DNA against thermal denaturation by lowering the amount of melted DNA and increasing melting temperature. The archaeal protein induces structural changes of the nucleic acid by modifying the dichroic spectra towards a shape typical of condensing DNA) [Saccharolobus solfataricus, Saccharolobus solfataricus MT-4 / DSM 5833]
Substrates and products: NAD+ + (ADP-D-ribosyl)n-acceptor -> nicotinamide + (ADP-D-ribosyl)n+1-acceptor + H+ [Saccharolobus solfataricus, Saccharolobus solfataricus MT-4 / DSM 5833]
Activators (+): DNA (slightly increases activity) [Saccharolobus solfataricus]; oligodeoxyribonucleotides (slightly enhance enzyme activity with the maximal increase of 50% as compared to the control) [Saccharolobus solfataricus]
pH optimum: 8 (assay at) [Saccharolobus solfataricus]
Temperature optimum: 80 °C (assay at) [Saccharolobus solfataricus]

Simon, N.; Vergis, J.; Ebrahimi, A.; Ventura, C.; O'Brien, A.; Barbieri, J. Host cell cytotoxicity and cytoskeleton disruption by CerADPr, an ADP-ribosyltransferase of Bacillus cereus G9241 (2013), Biochemistry, 52, 2309-2318.
Organisms: Bacillus cereus, Bacillus cereus G9241
Substrates and products: NAD+ + (ADP-D-ribosyl)n-biotin -> nicotinamide + (ADP-D-ribosyl)n+1-biotin + H+ [Bacillus cereus, Bacillus cereus G9241]
Function: physiological function (the enzyme disrupts host cytoskeletal signaling) [Bacillus cereus]
Variants: E431D (inactive) [Bacillus cereus]
Subunits: homotetramer (4 * 30000, SDS-PAGE) [Bacillus cereus]; homotetramer (4 * 29451, calculated from amino acid sequence) [Bacillus cereus]
Molecular weight: 29451 Da (4 * 29451, calculated from amino acid sequence) [Bacillus cereus]; 30000 Da (4 * 30000, SDS-PAGE) [Bacillus cereus]; 120000 Da (gel filtration) [Bacillus cereus]
Cloning: expressed in Escherichia coli BL21(DE3) cells [Bacillus cereus]
Purification: Ni2+ affinity resin column chromatography and Sephacryl S200 gel filtration [Bacillus cereus]
Names used: ADP-ribosyltransferase [Bacillus cereus]; ADPr [Bacillus cereus]

Meyer-Ficca, M.L.; Ihara, M.; Bader, J.J.; Leu, N.A.; Beneke, S.; Meyer, R.G. Spermatid head elongation with normal nuclear shaping requires ADP-ribosyltransferase PARP11 (ARTD11) in mice (2015), Biol. Reprod., 92, 80.
Organisms: Homo sapiens
Natural substrates and products: the enzyme has the ability to ADP-ribosylate itself; NAD+ + (ADP-D-ribosyl)n-acceptor -> nicotinamide + (ADP-D-ribosyl)n+1-acceptor + H+
Function: malfunction (enzyme deletion results in teratozoospermia and male infertility in mice due to the formation of abnormally shaped fertilization-incompetent sperm, despite normal testis weights and sperm counts); physiological function (the enzyme displays functional relevance for nuclear envelope stability and nuclear reorganization during spermiogenesis and is important for proper sperm head shaping)
Localisation: nuclear envelope
Source tissue: HeLa cell
Cloning: expressed in Mus musculus
Names used: ADP-ribosyltransferase; ARTD11; mono(ADP-ribosyl) transferase; PARP11; poly(ADP-ribose) polymerase-11

Venkannagari, H.; Fallarero, A.; Feijs, K.L.; Luescher, B.; Lehtioe, L. Activity-based assay for human mono-ADP-ribosyltransferases ARTD7/PARP15 and ARTD10/PARP10 aimed at screening and profiling inhibitors (2013), Eur. J. Pharm. Sci., 49, 148-156.
Organisms: Homo sapiens
Protein: PARP15 (Q460N3), PARP10 (Q53GL7)
Substrates and products: NAD+ + (ADP-D-ribosyl)n-serine/arginine-rich protein-specific kinase 2 -> nicotinamide + (ADP-D-ribosyl)n+1-serine/arginine-rich protein-specific kinase 2 + H+
Inhibitors (-): (beta,beta-dimethylacryl)shikonin (64% inhibition at 0.01 mM; 64% inhibition at 0.01 mM); bergapten (69% inhibition at 0.01 mM; 69% inhibition at 0.01 mM); deoxyshikonin (67% inhibition at 0.01 mM; 67% inhibition at 0.01 mM); DMSO (at 2% (v/v) DMSO isoform ARTD10 loses more than half of its activity; at 2% (v/v) DMSO isoform ARTD7 loses its activity completely); EB-47 (i.e. 5'-deoxy-5'-[4-[2-[(2,3-dihydro-1-oxo-1H-isoindol-4-yl)amino]-2-oxoethyl]-1-piperazinyl]-5'-oxoadenosine dihydrochloride; i.e. 5'-deoxy-5'-[4-[2-[(2,3-dihydro-1-oxo-1H-isoindol-4-yl)amino]-2-oxoethyl]-1-piperazinyl]-5'-oxoadenosine dihydrochloride); embelin (57% inhibition at 0.01 mM; 57% inhibition at 0.01 mM); gambogic acid (75% inhibition at 0.01 mM; 75% inhibition at 0.01 mM); gossypol (75% inhibition at 0.01 mM; 75% inhibition at 0.01 mM); menadione (55% inhibition at 0.01 mM; 55% inhibition at 0.01 mM); myricetin (78% inhibition at 0.01 mM; 78% inhibition at 0.01 mM); olaparib (i.e. 4-[(3-[(4-cyclopropylcarbonyl)piperazin-4-yl]carbonyl)-4-fluorophenyl]methyl(2H)phthalazin-1-one; i.e. 4-[(3-[(4-cyclopropylcarbonyl)piperazin-4-yl]carbonyl)-4-fluorophenyl]methyl(2H)phthalazin-1-one); phenantridinone (i.e. 6(5H)-phenantridinone; i.e. 6(5H)-phenantridinone); Plumbagin (67% inhibition at 0.01 mM; 67% inhibition at 0.01 mM); TIQ-A (i.e. 4H-thieno[2,3-c]isoquinolin-5-one; i.e. 4H-thieno[2,3-c]isoquinolin-5-one); trimethylpsoralen (61% inhibition at 0.01 mM; 61% inhibition at 0.01 mM)
IC50: 0.000232 mM for TIQ-A (isoform ARDT7, pH and temperature not specified in the publication); 0.000745 mM for phenantridinone (isoform ARDT10, pH and temperature not specified in the publication); 0.000925 mM for olaparib (isoform ARDT7, pH and temperature not specified in the publication); 0.00114 mM for phenantridinone (isoform ARDT7, pH and temperature not specified in the publication); 0.00118 mM for EB-47 (isoform ARDT10, pH and temperature not specified in the publication); 0.00204 mM for olaparib (isoform ARDT10, pH and temperature not specified in the publication)
Variants: G888W (inactive)
Subunits: x * 25000, SDS-PAGE
Molecular weight: 25000 Da (x * 25000, SDS-PAGE)
pH optimum: 6.5 (ARDT7); 8 (ARDT10)
Cloning: expressed in Escherichia coli Rosetta2 (DE3) cells
Purification: HisTrap column chromatography
Names used: ARTD10/PARP10 (isoform); ARTD7/PARP15 (isoform); mono-ADP-ribosyltransferase

Picchianti, M.; Russo, C.; Castagnini, M.; Biagini, M.; Soldaini, E.; Balducci, E. NAD-dependent ADP-ribosylation of the human antimicrobial and immune-modulatory peptide LL-37 by ADP-ribosyltransferase-1 (2015), Innate Immun., 21, 314-321.
Organisms: Homo sapiens
Protein: PARP10 (Q53GL7)
Substrates and products: NAD+ + (ADP-D-ribosyl)n-peptide LL-37 -> nicotinamide + (ADP-D-ribosyl)n+1-peptide LL-37 + H+ (up to four of the five arginine residues present in peptide LL-37 can be ADP-ribosylated on the same peptide when incubated at a high NAD concentration)
Names used: ADP-ribosyltransferase-1; ART1

Nicolae, C.M.; Aho, E.R.; Vlahos, A.H.; Choe, K.N.; De, S.; Karras, G.I.; Moldovan, G.L. The ADP-ribosyltransferase PARP10/ARTD10 interacts with proliferating cell nuclear antigen (PCNA) and is required for DNA damage tolerance (2014), J. Biol. Chem., 289, 13627-13637.
Organisms: Homo sapiens
Protein: PARP10 (Q53GL7)
Function: malfunction enzyme knockdown results in genomic instability and DNA damage hypersensitivity; physiological function enzyme binding to proliferating cell nuclear antigen is required for translesion DNA synthesis. The enzyme is required for genomic stability, DNA damage tolerance and mutagenesis
Source tissue: HEK-293T cell; HeLa cell; U2OS cell
Names used: ADP-ribosyltransferase; ARTD10; PARP10

Krska, D.; Ravulapalli, R.; Fieldhouse, R.J.; Lugo, M.R.; Merrill, A.R. C3larvin toxin, an ADP-ribosyltransferase from Paenibacillus larvae (2015), J. Biol. Chem., 290, 1639-1653.
Organisms: Paenibacillus larvae subsp. larvae, Paenibacillus larvae subsp. larvae BRL-230010
Protein: W2E3J5 [Paenibacillus larvae subsp. larvae, Paenibacillus larvae subsp. larvae BRL-230010]
Natural substrates and products: NAD+ + (ADP-D-ribosyl)n-RhoA protein -> nicotinamide + (ADP-D-ribosyl)n+1-RhoA protein + H+ [Paenibacillus larvae subsp. larvae, Paenibacillus larvae subsp. larvae BRL-230010]
Inhibitors (-): N-[[1-(1H-pyrazolo[3,4-d]pyrimidin-4-yl)piperidin-3-yl]methyl]methanesulfonamide [Paenibacillus larvae subsp. larvae]
Ki: 0.011 mM for N-[[1-(1H-pyrazolo[3,4-d]pyrimidin-4-yl)piperidin-3-yl]methyl]methanesulfonamide (at pH 7.4 and 37°C) [Paenibacillus larvae subsp. larvae]
KM: 0.017 mM for (ADP-D-ribosyl)n-RhoA protein (at pH 7.4 and 37°C) [Paenibacillus larvae subsp. larvae]; 0.034 mM for NAD+ (at pH 7.4 and 37°C) [Paenibacillus larvae subsp. larvae]
Subunits: x * 22000, calculated from amino acid sequence [Paenibacillus larvae subsp. larvae]
Molecular weight: 22000 Da (x * 22000, calculated from amino acid sequence) [Paenibacillus larvae subsp. larvae]
pI: 9.6 (calculated from amino acid sequence) [Paenibacillus larvae subsp. larvae]
Crystal structure: hanging drop vapor diffusion method, using 28% (w/v) PEG 4000, 200 mM sodium acetate, and 100 mM Tris, pH 8.5 [Paenibacillus larvae subsp. larvae]
Cloning: expressed in Escherichia coli BL21(DE3) cells [Paenibacillus larvae subsp. larvae]
Purification: HiTrap chelating Sepharose column chromatography, and Superdex 200 gel filtration [Paenibacillus larvae subsp. larvae]
Names used: ADP-ribosyltransferase [Paenibacillus larvae subsp. larvae]; C3larvin toxin [Paenibacillus larvae subsp. larvae]

Lyons, B.; Ravulapalli, R.; Lanoue, J.; Lugo, M.R.; Dutta, D.; Carlin, S.; Merrill, A.R. Scabin, a Novel DNA-acting ADP-ribosyltransferase from Streptomyces scabies (2016), J. Biol. Chem., 291, 11198-11215.
Organisms: Streptomyces scabiei, Streptomyces scabiei 87.22
Protein: SCAB_27771 (C9Z6T8) [Streptomyces scabiei, Streptomyces scabiei 87.22]
Natural substrates and products: NAD+ + (ADP-D-ribosyl)n-acceptor -> nicotinamide + (ADP-D-ribosyl)n+1-acceptor + H+ (the enzyme labels the exocyclic amino group on guanine bases in either single-stranded or double-stranded DNA) [Streptomyces scabiei, Streptomyces scabiei 87.22]
Substrates and products: the enzyme also targets deoxyguanosine [Streptomyces scabiei, Streptomyces scabiei 87.22]
Inhibitors (-): 2-[[3-(dimethylamino)-2-oxopropyl]amino]-5,6-dihydrophenanthridin-6-one (potent inhibitor) [Streptomyces scabiei]; 4-[8-fluoro-6-oxo-1H,2H,3H,4H,5H,6H-benzo[c]1,6-naphthyridin-2-yl]butanoic acid [Streptomyces scabiei]; 8-fluoro-2-[3-(piperidin-1-yl)propanesulfonyl]-1H,2H,3H,4H,5H,6H-benzo[c]1,6-naphthyridin-6-one [Streptomyces scabiei]; 8-fluoro-2-[3-(piperidin-1-yl)propyl]-1H,2H,3H,4H,5H,6H-benzo[c]1,6-naphthyridin-6-one [Streptomyces scabiei]
Ki: 0.003 mM for 2-[[3-(dimethylamino)-2-oxopropyl]amino]-5,6-dihydrophenanthridin-6-one (wild type enzyme, at pH 7.9 and 22°C) [Streptomyces scabiei]; 0.007 mM for 8-fluoro-2-[3-(piperidin-1-yl)propanesulfonyl]-1H,2H,3H,4H,5H,6H-benzo[c]1,6-naphthyridin-6-one (wild type enzyme, at pH 7.9 and 22°C) [Streptomyces scabiei]; 0.018 mM for 4-[8-fluoro-6-oxo-1H,2H,3H,4H,5H,6H-benzo[c]1,6-naphthyridin-2-yl]butanoic acid (wild type enzyme, at pH 7.9 and 22°C) [Streptomyces scabiei]; 0.019 mM for 8-fluoro-2-[3-(piperidin-1-yl)propyl]-1H,2H,3H,4H,5H,6H-benzo[c]1,6-naphthyridin-6-one (wild type enzyme, at pH 7.9 and 22°C) [Streptomyces scabiei]; 0.024 mM for 4-[8-fluoro-6-oxo-1H,2H,3H,4H,5H,6H-benzo[c]1,6-naphthyridin-2-yl]butanoic acid (wild type enzyme, at pH 7.9 and 22°C) [Streptomyces scabiei]
KM: 0.068 mM for NAD+ (wild type enzyme, at pH 7.9 and 22°C) [Streptomyces scabiei]
kcat: 0.005 s-1 for NAD+ (mutant enzyme Q158A/E160A, at pH 7.9 and 22°C) [Streptomyces scabiei]; 1.57 s-1 for NAD+ (wild type enzyme, at pH 7.9 and 22°C) [Streptomyces scabiei]
Variants: Q158A/E160A (the mutant shows reduced activity compared to the wild type enzyme) [Streptomyces scabiei]
Subunits: x * 22000, SDS-PAGE [Streptomyces scabiei]; x * 21962, MALDI-TOF mass spectrometry [Streptomyces scabiei]
Molecular weight: 21962 Da (x * 21962, MALDI-TOF mass spectrometry) [Streptomyces scabiei]; 22000 Da (x * 22000, SDS-PAGE) [Streptomyces scabiei]
Crystal structure: in complex with inhibitor PJ34 or P6, hanging drop vapor diffusion method, using 0.1 M MES, pH 6.5, and 15% (w/v) PEG 400 [Streptomyces scabiei]
Cloning: expressed in Escherichia coli BL21(DE3) cells [Streptomyces scabiei]
Purification: HiTrap chelating Sepharose column chromatography and HiTrap Q-Sepharose column chromatography [Streptomyces scabiei]
Names used: ADP-ribosyltransferase [Streptomyces scabiei]; scabin [Streptomyces scabiei]

Pinto, A.F.; Ebrahimi, M.; Saleeb, M.; Forsberg, A.; Elofsson, M.; Schueler, H. Identification of inhibitors of Pseudomonas aeruginosa exotoxin-S ADP-ribosyltransferase activity (2016), J. Biomol. Screen., 21, 590-595.
Organisms: Pseudomonas aeruginosa, Pseudomonas aeruginosa PAK
Substrates and products: nicotinamide 1,N6-ethenoadenine dinucleotide + (ADP-D-ribosyl)n-vH-Ras protein -> nicotinamide + ? [Pseudomonas aeruginosa, Pseudomonas aeruginosa PAK]
Activators (+): peptide 14-3-3beta [Pseudomonas aeruginosa]
Inhibitors (-): 2-(3-hydroxypropyl)-3,5,6,7-tetrahydro-4H-cyclopenta[4,5]thieno[2,3-d]pyrimidin-4-one [Pseudomonas aeruginosa]; 2-(3-hydroxypropyl)-5,6,7,8-tetrahydro[1]benzothieno[2,3-d]pyrimidin-4(3H)-one [Pseudomonas aeruginosa]; 3-(4-methoxy-6,7-dihydro-5H-cyclopenta[4,5]thieno[2,3-d]pyrimidin-2-yl)propanoic acid [Pseudomonas aeruginosa]; 3-(4-oxo-3,4,5,6,7,8-hexahydro[1]benzothieno[2,3-d]pyrimidin-2-yl)propanoic acid [Pseudomonas aeruginosa]; 3-(4-oxo-3,4-dihydroquinazolin-2-yl)propanoic acid [Pseudomonas aeruginosa]; 3-(4-oxo-3,5,6,7-tetrahydro-4H-cyclopenta[4,5]thieno[2,3-d]pyrimidin-2-yl)propanoic acid (inhibitor with micromolar potency) [Pseudomonas aeruginosa]; 4-(4-oxo-3,4-dihydroquinazolin-2-yl)butanoic acid [Pseudomonas aeruginosa]
Ki: 0.00862 mM for 3-(4-oxo-3,5,6,7-tetrahydro-4H-cyclopenta[4,5]thieno[2,3-d]pyrimidin-2-yl)propanoic acid (at pH 7.5 and 22°C) [Pseudomonas aeruginosa]
IC50: 0.019 mM for 3-(4-oxo-3,5,6,7-tetrahydro-4H-cyclopenta[4,5]thieno[2,3-d]pyrimidin-2-yl)propanoic acid (at pH 7.5 and 22°C) [Pseudomonas aeruginosa]; 0.0249 mM for 4-(4-oxo-3,4-dihydroquinazolin-2-yl)butanoic acid (at pH 7.5 and 22°C) [Pseudomonas aeruginosa]; 0.0479 mM for 3-(4-oxo-3,4,5,6,7,8-hexahydro[1]benzothieno[2,3-d]pyrimidin-2-yl)propanoic acid (at pH 7.5 and 22°C) [Pseudomonas aeruginosa]; 0.0524 mM for 2-(3-hydroxypropyl)-3,5,6,7-tetrahydro-4H-cyclopenta[4,5]thieno[2,3-d]pyrimidin-4-one (at pH 7.5 and 22°C) [Pseudomonas aeruginosa]; 0.135 mM for 3-(4-oxo-3,4-dihydroquinazolin-2-yl)propanoic acid (at pH 7.5 and 22°C) [Pseudomonas aeruginosa]; 0.169 mM for 2-(3-hydroxypropyl)-5,6,7,8-tetrahydro[1]benzothieno[2,3-d]pyrimidin-4(3H)-one (at pH 7.5 and 22°C) [Pseudomonas aeruginosa]; 0.294 mM for 3-(4-methoxy-6,7-dihydro-5H-cyclopenta[4,5]thieno[2,3-d]pyrimidin-2-yl)propanoic acid (at pH 7.5 and 22°C) [Pseudomonas aeruginosa]
KM: 0.0225 mM for N6-etheno-NAD+ (at pH 7.5 and 22°C) [Pseudomonas aeruginosa]
Cloning: expressed in Escherichia coli BL21(DE3) or C41 cells [Pseudomonas aeruginosa]
Purification: glutathione Sepharose column chromatography and gel filtration [Pseudomonas aeruginosa]
Names used: ADP-ribosyltransferase [Pseudomonas aeruginosa]; ART [Pseudomonas aeruginosa]; ExoS [Pseudomonas aeruginosa]; exotoxin-S [Pseudomonas aeruginosa]

Menzel, S.; Rissiek, B.; Bannas, P.; Jakoby, T.; Miksiewicz, M.; Schwarz, N.; Nissen, M.; Haag, F.; Tholey, A.; Koch-Nolte, F. Nucleotide-induced membrane-proximal proteolysis controls the substrate specificity of T cell ecto-ADP-ribosyltransferase ARTC2.2 (2015), J. Immunol., 195, 2057-2066.
Organisms: Mus musculus
Natural substrates and products: the enzyme itself is a target for P2X7-triggered ectodomain shedding at F239/S240; NAD+ + (ADP-D-ribosyl)n-P2X7 ion channel -> nicotinamide + (ADP-D-ribosyl)n+1-P2X7 ion channel + H+
Source tissue: T-cell
Subunits: x * 30000, SDS-PAGE
Molecular weight: 30000 Da (x * 30000, SDS-PAGE)
Cloning: expressed in HEK cells
Purification: anti-FLAG mAb column chromatography and gel filtration
Names used: ARTC2.2; ecto-ADP-ribosyltransferase

Lindgren, A.E.; Karlberg, T.; Ekblad, T.; Spjut, S.; Thorsell, A.G.; Andersson, C.D.; Nhan, T.T.; Hellsten, V.; Weigelt, J.; Linusson, A.; Schueler, H.; Elofsson, M. Chemical probes to study ADP-ribosylation: synthesis and biochemical evaluation of inhibitors of the human ADP-ribosyltransferase ARTD3/PARP3 (2013), J. Med. Chem., 56, 9556-9568.
Organisms: Homo sapiens
Protein: PARP3 (Q9Y6F1)
Natural substrates and products: NAD+ + (ADP-D-ribosyl)n-acceptor -> nicotinamide + (ADP-D-ribosyl)n+1-acceptor + H+
Inhibitors (-): (2S)-2-[[3-(4-oxo-3,4-dihydroquinazolin-2-yl)propanoyl]amino]-3-phenylpropanamide; 3-(4-oxo-3,4-dihydroquinazolin-2-yl)-N-[(1R)-1-(pyridin-2-yl)ethyl]propanamide; 3-(4-oxo-3,4-dihydroquinazolin-2-yl)-N-[(1R)-1-phenylethyl]propanamide; 3-(4-oxo-3,4-dihydroquinazolin-2-yl)-N-[(1S)-1-(pyridin-2-yl)ethyl]propanamide; 3-(4-oxo-3,4-dihydroquinazolin-2-yl)-N-[(1S)-1-phenylethyl]propanamide; 3-(4-oxo-3,4-dihydroquinazolin-2-yl)-N-[(1S)-1-phenylpropyl]propanamide; 3-(4-oxo-3,4-dihydroquinazolin-2-yl)-N-[1-(4-sulfamoylphenyl)ethyl]propanamide; 3-(4-oxo-3,4-dihydroquinazolin-2-yl)-N-[1-(pyridin-2-yl)ethyl]propanamide; methyl (2S)-2-[[3-(4-oxo-3,4-dihydroquinazolin-2-yl)propanoyl]amino]-3-phenylpropanoate; N-[(1R)-2,3-dihydro-1H-inden-1-yl]-3-(4-oxo-3,4-dihydroquinazolin-2-yl)propanamide; N-[(1S)-2,3-dihydro-1H-inden-1-yl]-3-(4-oxo-3,4-dihydroquinazolin-2-yl)propanamide; N-[(2S)-1-hydroxy-3-phenylpropan-2-yl]-3-(4-oxo-3,4-dihydroquinazolin-2-yl)propanamide; N-[(2S)-1-hydroxybutan-2-yl]-3-(4-oxo-3,4-dihydroquinazolin-2-yl)propanamide; N-[(2S)-1-hydroxypropan-2-yl]-3-(4-oxo-3,4-dihydroquinazolin-2-yl)propanamide; N-[1-[4-(1H-imidazol-1-yl)phenyl]ethyl]-3-(4-oxo-3,4-dihydroquinazolin-2-yl)propanamide
IC50: 0.0009 mM for 3-(4-oxo-3,4-dihydroquinazolin-2-yl)-N-[(1S)-1-phenylethyl]propanamide (pH and temperature not specified in the publication); 0.001 mM for N-[(2S)-1-hydroxy-3-phenylpropan-2-yl]-3-(4-oxo-3,4-dihydroquinazolin-2-yl)propanamide (pH and temperature not specified in the publication); 0.0013 mM for 3-(4-oxo-3,4-dihydroquinazolin-2-yl)-N-[(1S)-1-(pyridin-2-yl)ethyl]propanamide (pH and temperature not specified in the publication); 0.0022 mM for 3-(4-oxo-3,4-dihydroquinazolin-2-yl)-N-[(1S)-1-phenylpropyl]propanamide (pH and temperature not specified in the publication); 0.0022 mM for methyl (2S)-2-[[3-(4-oxo-3,4-dihydroquinazolin-2-yl)propanoyl]amino]-3-phenylpropanoate (pH and temperature not specified in the publication); 0.0038 mM for (2S)-2-[[3-(4-oxo-3,4-dihydroquinazolin-2-yl)propanoyl]amino]-3-phenylpropanamide (pH and temperature not specified in the publication); 0.0096 mM for N-[(2S)-1-hydroxybutan-2-yl]-3-(4-oxo-3,4-dihydroquinazolin-2-yl)propanamide (pH and temperature not specified in the publication); 0.0111 mM for N-[(2S)-1-hydroxypropan-2-yl]-3-(4-oxo-3,4-dihydroquinazolin-2-yl)propanamide (pH and temperature not specified in the publication); 0.0132 mM for N-[1-[4-(1H-imidazol-1-yl)phenyl]ethyl]-3-(4-oxo-3,4-dihydroquinazolin-2-yl)propanamide (pH and temperature not specified in the publication); 0.0144 mM for 3-(4-oxo-3,4-dihydroquinazolin-2-yl)-N-[1-(4-sulfamoylphenyl)ethyl]propanamide (pH and temperature not specified in the publication); 0.0152 mM for 3-(4-oxo-3,4-dihydroquinazolin-2-yl)-N-[(1R)-1-phenylethyl]propanamide (pH and temperature not specified in the publication); 0.1 mM for 3-(4-oxo-3,4-dihydroquinazolin-2-yl)-N-[(1R)-1-(pyridin-2-yl)ethyl]propanamide (IC50 above 0.1 mM, pH and temperature not specified in the publication); 0.1 mM for N-[(1R)-2,3-dihydro-1H-inden-1-yl]-3-(4-oxo-3,4-dihydroquinazolin-2-yl)propanamide (IC50 above 0.1 mM, pH and temperature not specified in the publication); 0.1 mM for N-[(1S)-2,3-dihydro-1H-inden-1-yl]-3-(4-oxo-3,4-dihydroquinazolin-2-yl)propanamide (IC50 above 0.1 mM, pH and temperature not specified in the publication)
Crystal structure: in complex with inhibitors, sitting drop vapor diffusion method
Names used: ADP-ribosyltransferase; ADP-ribosyltransferase 3; ARTD3; PARP3

Liu, T.; Wei, Y.; Liu, G.; Shi, B.; Giovanni, S.; Peterson, J.W.; Chopra, A.K. A mutated cholera toxin without the ADP-ribosyltransferase activity induces cytokine production and inhibits apoptosis of splenocytes in mice possibly via toll-like receptor-4 signaling (2016), Mol. Immunol., 75, 21-27.
Organisms: Mus musculus
Function: malfunction (enzyme loss induces higher levels of cytokine production and downregulates ex-vivo apoptosis of splenocytes); physiological function (the enzyme stimulates apoptosis in splenocytes)
Source tissue: splenocyte
Names used: ADP-ribosyltransferase

Verheugd, P.; Forst, A.H.; Milke, L.; Herzog, N.; Feijs, K.L.; Kremmer, E.; Kleine, H.; Luescher, B. Regulation of NF-kappaB signalling by the mono-ADP-ribosyltransferase ARTD10 (2013), Nat. Commun., 4, 1683.
Organisms: Homo sapiens
Protein: PARP10 (Q53GL7)
Natural substrates and products: NAD+ + (ADP-D-ribosyl)n-NEMO protein -> nicotinamide + (ADP-D-ribosyl)n+1-NEMO protein + H+ (the enzyme prevents poly-ubiquitination of NEMO protein)
Function: metabolism (the enzyme inhibits the activation of NF-kappaB and downstream target genes in response to interleukin-1beta and tumour necrosis factor-alpha, dependent on catalytic activity and poly-ubiquitin binding)
Source tissue: HeLa cell; U2OS cell
Names used: ARTD10 (formerly PARP10); mono-ADP-ribosyltransferase

MacPherson, L.; Tamblyn, L.; Rajendra, S.; Bralha, F.; McPherson, J.; Matthews, J. 2,3,7,8-Tetrachlorodibenzo-p-dioxin poly(ADP-ribose) polymerase (TiPARP, ARTD14) is a mono-ADP-ribosyltransferase and repressor of aryl hydrocarbon receptor transactivation (2013), Nucleic Acids Res., 41, 1604-1621.
Organisms: Homo sapiens
Protein: TIPARP (Q7Z3E1)
Natural substrates and products: NAD+ + (ADP-D-ribosyl)n-aryl hydrocarbon receptor -> nicotinamide + (ADP-D-ribosyl)n+1-aryl hydrocarbon receptor + H+
Function: physiological function (the enzyme is a transcriptional repressor of aryl hydrocarbon receptor)
Localisation: nucleus
Source tissue: breast cancer cell; hepatoma cell; Huh-7 cell; T-47D cell
Variants: H532A (inactive); I163A (the enzyme shows wild type activity); Y564A (inactive)
Names used: 2,3,7,8-tetrachlorodibenzo-p-dioxin poly(ADP-ribose) polymerase; ARTD14; mono-ADP-ribosyltransferase; PARP-7; TiPARP